CDKN1C
Type: protein
Organism: Homo sapiens
Identifier: P49918
Protein name: Cyclin-dependent kinase inhibitor 1C

Curated causal relations that act on it:
1. MAPK14 (Mitogen-activated protein kinase 14) up-regulates CDKN1C by phosphorylation.
  Evidence (PMID 22820251; Homo sapiens): G1-s control by p38/hog1 sapks upon osmostress. Upon osmostress, activated p38 and hog1 sapks phosphorylate the s/cdk inhibitor p57 or sic1 respectively at one single residue. In mammalian cells (left panel), p57 phosphorylation on thr143 leads to an increase of the affinity of p57 towards the cyclin a/cdk2 complex leading to a g1 arrest.
2. HLX (H2.0-like homeobox protein) increases the expression of CDKN1C by transcriptional regulation.
  Evidence (PMID 20008130; Homo sapiens, SGHPL-4 cell): In this study, we have identified cell cycle regulatory genes as downstream targets of the homeobox gene HLX in cultured trophoblast cells, namely RB1, MYC, EGR1, CDKN1C, ELK1, CCNB1, and JUN. RB1 and MYC mRNA expression was increased with HLX inactivation, whereas EGR1, CDKN1C, ELK1, CCNB1, and JUN mRNA expression was decreased compared with mock-transfected control cells.
3. VHL (von Hippel-Lindau disease tumor suppressor) increases the expression of CDKN1C by transcriptional regulation (indirect).
  Evidence (PMID 15824735; Homo sapiens, renal cell carcinoma cell): three of the nine targets had been identified previously as candidate TSGs (DOC-2/DAB2, CDKN1C and SPARC) and all were upregulated by wild-type pVHL.
4. AKT (protein family: AKT1, AKT2, AKT3) down-regulates CDKN1C by phosphorylation at Ser282 (FFAKRKRsAPEKSSG), Thr310 (GVGSVEQtPRKRLR).
  Evidence (PMID 23421998; Homo sapiens, breast cancer cell): Cdk inhibitor p57 (kip2) is downregulated by akt during her2-mediated tumorigenicityakt phosphorylates p57 on ser 282 or thr310. Akt activity results in destabilization of p57 by accelerating turnover rate of p57 and enhancing p57 ubiquitination
5. AKT1 (RAC-alpha serine/threonine-protein kinase) down-regulates CDKN1C by phosphorylation at Thr310 (GVGSVEQtPRKRLR), Ser282 (FFAKRKRsAPEKSSG).
  Evidence (PMID 23421998; Homo sapiens, breast cancer cell): Cdk inhibitor p57 (kip2) is downregulated by akt during her2-mediated tumorigenicityakt phosphorylates p57 on ser 282 or thr310. Akt activity results in destabilization of p57 by accelerating turnover rate of p57 and enhancing p57 ubiquitination